Possible Homo sapiens genes, matched automatically to the figure's text: TNF, EGFR, BAX, FADD, TRADD, RIPK1, TRAF2, TAB2, TAB3, RIPK3, MLKL

Caption: The dual programmed mechanisms of nanoparticle-induced cell death in breast cancer cells: apoptosis and necroptosis. (a) Apoptosis mechanism: After nanoparticles enter the cells through endocytosis, they mainly activate three parallel and crosstalk existing classical apoptotic pathways: (1) Mitochondrial (intrinsic) pathway: triggered by reactive oxygen species (ROS) or DNA damage, resulting in the release of cytochrome C and the formation of apoptotic bodies, activating Caspase-9; (2) Death receptor (extrinsic) pathway: formed by ligand-receptor interaction, activating Caspase-8; (3) Endoplasmic reticulum stress pathway. These pathways eventually converge on the executor Caspase-3/7 for activation, cleaving key substrates, and causing DNA fragmentation and nuclear condensation, thereby clearing the cells in a highly ordered manner. (b) Necroptosis mechanism: When nanoparticles inhibit the key executors of apoptosis (such as Caspase-8), the cell fate will shift to programmed necrosis. After the initiation of signals such as tumor necrosis factor-alpha/tumor necrosis factor receptor 1 (TNF-α/TNFR1), the inhibited apoptotic pathways cause receptor-interacting protein kinase 1 (RIPK1) to remain continuously activated due to its inability to be cleaved. Activated RIPK1 recruits and phosphorylates receptor-interacting protein kinase 3 (RIPK3), forming a necrosome. Subsequently, RIPK3 phosphorylates the terminal effector protein mixed lineage kinase domain-like protein (MLKL), leading to its oligomerization and translocation to the cell membrane to form channels, disrupting membrane integrity and triggering cell swelling, content release, and inflammatory death. Upward-pointing orange arrows represent the up-regulation of pro-apoptotic factors (e.g., Bax), while downward-pointing orange arrows denote the downregulation of anti-apoptotic proteins (e.g., Bcl-2). Thin red arrows highlight the key underlying mechanisms and critical regulatory steps. Black arrows indicate biological processes. Red cross signs (×) indicate the blockage or inhibition of specific signaling cascades by the therapeutic agents
Paper: Nanoparticle-Induced Breast Cancer Cell Death: The Associated Mechanisms of Seven Major Cell Death Pathways in Preclinical Models and a Cross-Validation Model. Shirui Wang, et al. Cells. 2026 Apr;15(7). PMC13072101, F3
Pathway figure: Dual programmed mechanisms of nanoparticle-induced cell death in breast cancer cells: apoptosis and necroptosis
